2,4,5,2',5'-pentachlorobiphenyl
Homo sapiens, Comparative Toxicogenomics Database, MeSH C009828

2,4,5,2',5'-pentachlorobiphenyl results in increased expression of mRNA:
- CYP11A1, CYP11B1, CYP11B2, CYP19A1, CYP21A2, HSD3B1, HSD3B2 (PMID 16216300)
- MIR1537 (PMID 26252056)

2,4,5,2',5'-pentachlorobiphenyl metabolite results in increased expression of mRNA:
- CYP11A1, CYP11B2, CYP19A1, CYP21A2, HSD3B1, HSD3B2 (PMID 16216300)

2,4,5,2',5'-pentachlorobiphenyl results in decreased expression of protein:
- CCND1, CDKN1A (PMID 20840854)
- TP53 (PMID 19751709)

2,4,5,2',5'-pentachlorobiphenyl results in increased phosphorylation of protein:
- MAPK1, MAPK3, MDM2 (PMID 19751709)

2,4,5,2',5'-pentachlorobiphenyl results in increased activity of protein:
- NR1I2 (PMID 25680588)
- NR1I3 (PMID 26231822)
- NR3C1 (PMID 21782008)

2,4,5,2',5'-pentachlorobiphenyl metabolite results in decreased expression of mRNA:
- HSD17B1, STAR (PMID 16216300)

2,4,5,2',5'-pentachlorobiphenyl results in decreased phosphorylation of protein:
- FOXO3 (PMID 20840854)

2,4,5,2',5'-pentachlorobiphenyl results in decreased activity of protein:
- SULT1E1 (PMID 21357386)

Interactions in context:
- 2,4,5,2',5'-pentachlorobiphenyl inhibits the reaction [Dihydrotestosterone results in increased activity of AR protein] (PMID 21357386)
- 2,4,5,2',5'-pentachlorobiphenyl inhibits the reaction [Benzo(a)pyrene results in decreased expression of BCL2 protein] (PMID 20840854)
- 2,4,5,2',5'-pentachlorobiphenyl affects the reaction [Benzo(a)pyrene results in decreased expression of CCND1 protein] (PMID 20840854)
- 2,4,5,2',5'-pentachlorobiphenyl promotes the reaction [Benzo(a)pyrene results in increased expression of CDKN1A protein] (PMID 20840854)
- 2,4,5,2',5'-pentachlorobiphenyl metabolite inhibits the reaction [2,4,5,2',5'-pentachlorobiphenyl results in increased expression of CYP11B1 mRNA] (PMID 16216300)
- CYP2A6 protein results in increased hydroxylation of 2,4,5,2',5'-pentachlorobiphenyl (PMID 39136732)
- CYP2A6 protein results in increased metabolism of 2,4,5,2',5'-pentachlorobiphenyl (PMID 16616008)
- 2,4,5,2',5'-pentachlorobiphenyl inhibits the reaction [Benzo(a)pyrene results in increased phosphorylation of FOXO3 protein] (PMID 20840854)
- MDM2 mutant form inhibits the reaction [2,4,5,2',5'-pentachlorobiphenyl results in decreased phosphorylation of FOXO3 protein] (PMID 20840854)
- 2,4,5,2',5'-pentachlorobiphenyl inhibits the reaction [Benzo(a)pyrene results in increased phosphorylation of MAPK1 protein] (PMID 20840854)
- 2,4,5,2',5'-pentachlorobiphenyl inhibits the reaction [Benzo(a)pyrene results in increased phosphorylation of MAPK3 protein] (PMID 20840854)
- 2,4,5,2',5'-pentachlorobiphenyl inhibits the reaction [Benzo(a)pyrene results in increased phosphorylation of MDM2 protein] (PMID 20840854)
- 2,4,5,2',5'-pentachlorobiphenyl binds to and results in increased activity of NR1I2 protein (PMID 20024649)
- 2,4,5,2',5'-pentachlorobiphenyl inhibits the reaction [Budesonide results in increased activity of NR3C1 protein] (PMID 21782008)
- 2,4,5,2',5'-pentachlorobiphenyl metabolite inhibits the reaction [Dexamethasone results in increased activity of NR3C1 protein] (PMID 21782008)
- 2,4,5,2',5'-pentachlorobiphenyl inhibits the reaction [Benzo(a)pyrene results in increased cleavage of PARP1 protein] (PMID 20840854)
- 2,4,5,2',5'-pentachlorobiphenyl inhibits the reaction [Benzo(a)pyrene results in increased activity of PMAIP1 protein] (PMID 20840854)
- 2,4,5,2',5'-pentachlorobiphenyl promotes the reaction [Benzo(a)pyrene results in increased phosphorylation of and results in decreased activity of RAF1 protein] (PMID 20840854)
- 2,4,5,2',5'-pentachlorobiphenyl inhibits the reaction [Etoposide results in increased expression of TP53 protein] (PMID 19751709)
- 2,4,5,2',5'-pentachlorobiphenyl promotes the reaction [Benzo(a)pyrene affects the localization of TP53 protein] (PMID 20840854)
- 2,4,5,2',5'-pentachlorobiphenyl promotes the reaction [Benzo(a)pyrene results in increased phosphorylation of and results in increased expression of TP53 protein] (PMID 20840854)

Effects on cell and tissue processes:
- 2,4,5,2',5'-pentachlorobiphenyl affects cell population proliferation, in Lung, Fibroblasts (PMID 24942145)
- 2,4,5,2',5'-pentachlorobiphenyl results in decreased cell population proliferation, in Chondrocytes, Cell Line, Transformed (PMID 25659934)
- 2,4,5,2',5'-pentachlorobiphenyl results in increased cellular lipid catabolic process, in Lung, Fibroblasts (PMID 24942145)
- 2,4,5,2',5'-pentachlorobiphenyl results in increased cellular response to DNA damage stimulus, in Lung, Fibroblasts (PMID 24942145)
- 2,4,5,2',5'-pentachlorobiphenyl affects hormone metabolic process, in Blood (PMID 17938741)
- [[Polychlorinated Biphenyls results in increased abundance of 2,4,5,2',5'-pentachlorobiphenyl] which results in increased expression of KRT18 protein] which results in increased positive regulation of cell death, in Liver, Hepatocytes (PMID 29684222)
- 2,4,5,2',5'-pentachlorobiphenyl results in increased production of molecular mediator of immune response, in Blood (PMID 18995849)
- 2,4,5,2',5'-pentachlorobiphenyl results in increased reactive oxygen species metabolic process, in Lung, Fibroblasts (PMID 24942145)
